TrkA signaling pathway
The Induction of Serine/Threonine Protein Phosphorylations by a PDGFR/TrkA Chimera in Stably Transfected PC12 Cells. Jordane Biarc, et al. Mol Cell Proteomics. 2012 May;11(5):15-30. PMC3418849, F10

TrkA signaling pathway. Composite scheme of the main signaling pathways activated by the TrkA receptor as previously described (, , ). Each protein identified in this study is depicted in gray with the associated phosphorylation site (the sites represented are from rat proteins). A site represented by multiple residue numbers indicates a multiply phosphorylated peptide (e.g. 337/340) or a not confirmed site (e.g. 34–35-36). The open circle shows a down-regulated phosphorylation of 1.8 fold or greater upon stimulation; the crossed circles represent a phosphorylation that is not affected by the stimulation at 20 min; the black circles and black squares symbolize a up-regulated phosphorylation of more than 1.5- and 1.8-fold upon stimulation, respectively. The asterisks indicate RXRXXS/T motif phosphorylation site.

Possible Homo sapiens genes, matched automatically to the figure's text: NGF, FRS2, SRC, CRK, GAB1, GRB2, MTOR, BAD, MAP2K4, MAP2K6, MAP2, MAP2K1, FOXO1
